Sodium Ferulate on Cardiac Hypertrophy Are via the CaSR-Mediated Signaling Pathway
Effects of Sodium Ferulate on Cardiac Hypertrophy Are via the CaSR-Mediated Signaling Pathway. Panpan Chen, et al. Front Pharmacol. 2021;12:674570. PMC8526863, F8

Schematic diagram of the mechanism underlying inhibition of cardiac hypertrophy by SF in SHRs.

Automatic matches of the figure's words to Homo sapiens gene names (unchecked): SF, CASR, NFATC1, NPPA
